Text mining of the figure suggests these Homo sapiens genes: UBE2D1, UBE2A, UBE2E1, UBE2D3, UBE2Q1, UBE2B, UBE2W, UBE2C, UBE2V1, UBE2D2, UBE2E3, UBE2G1, UBE2J2, UBE2R2, UBE2D4, UBE2I, UBE2N, UBE2V2, STUB1, UBE2E2, UBE2S, BAG2, UBE2M, UBE2H, UBE2L6, UBE2L3, UBE2J1, UBE2G2, UBE2NL, CDC34, HMBS, UBE2F

Caption: BAG2 interacts with the molecular chaperone Hsp70, which plays a prominent role in protein homeostasis. BAG2 accelerates ADP dissociation from Hsp70 and promotes Hsp70-mediated protein refolding. BAG2 is also an inhibitor of the Hsp70-binding E3 ubiquitin ligase CHIP and inhibits CHIP-mediated ubiquitination. Importantly, BAG2 inhibits tau ubiquitination, delivering phosphorylated tau to the proteasome for degradation via a ubiquitin-independent pathway. (+) indicates promoting, (−) indicates inhibiting, Ub indicates ubiquitin and UPS indicates the ubiquitin–proteasome system
Paper: BAG2 structure, function and involvement in disease. Lixia Qin, et al. Cell Mol Biol Lett. 2016;21:18. PMC5415834, Fig. 2
Pathway figure: BAG2 interacts with the molecular chaperone Hsp70, which plays a prominent role in protein homeostasis
